# La3+
Type: inorganic

Targets:
- TRPC1 [TRPC1] (channel blocker, antagonist, non-selective; human; PMID 11301024)
- TRPC3 [TRPC3] (channel blocker, antagonist, non-selective; pIC50 5.4; human; PMID 10970899)
- TRPC4 [TRPC4] (activator, non-selective; human; μM range)
- TRPC4 [TRPC4] (channel blocker, non-selective; human; mM range)
- TRPC5 [TRPC5] (activator, non-selective; human; μM range)
- TRPC5 [Trpc5] (channel blocker, antagonist, non-selective; mouse; PMID 12456670)
- TRPC6 [Trpc6] (channel blocker, antagonist; pIC50 5.4; mouse; PMID 11179201)
- TRPC6 [TRPC6] (channel blocker, non-selective; pIC50 5.2; human)
- TRPC7 [Trpc7] (channel blocker, antagonist, non-selective; mouse; PMID 10488066)
- TRPM3 [TRPM3] (channel blocker, antagonist, non-selective; pIC50 4.0; human; PMID 12672827, 12672799)
- TRPM7 [Trpm7] (channel blocker, antagonist, non-selective; mouse; PMID 11161216)
- TRPM8 [TRPM8] (channel blocker, non-selective; human)
- TRPP2 [PKD2L1] (channel blocker, non-selective; human; PMID 10517637)
- TRPV2 [TRPV2] (channel blocker, non-selective; human)
- TRPV4 [TRPV4] (channel blocker, non-selective; human)
- TRPV6 [TRPV6] (channel blocker, non-selective; human)